MON1A (MON1 homolog A (yeast))
Signalling relations curated in SPIKE. Organism: Homo sapiens.

Upstream: ATR regulates (effect not stated) MON1A by phosphorylation. Stokes et al (Comb Lab) [Stokes 2007, PMID 18077418]
Interacts with: GFI1B (IP) [PMID 16713569]; PARVA (IP) [PMID 16713569]; VPS11 (IP) [PMID 16713569]; VPS18 (IP) [PMID 16713569]